Text mining of the figure suggests these Homo sapiens genes: ACSM3, TCFL5, ENAH

Caption: Mycobacterial menaquinone biosynthesis pathway and its inhibitors. (A–H) represent chorismate, isochorismate, 2-succinyl-6-hydroxy-2,4-cyclohexadiene-1-carboxylate, o-succinylbenzoate, o-succinylbenzoyl-CoA, 1,4-dihydroxy-2-naphthoyl CoA, demethylmenaquinone, and menaquinone respectively. Drugs that target the menaquinone biosynthesis enzymes are shown by red flathead arrows.
Paper: Bioenergetics of Mycobacterium: An Emerging Landscape for Drug Discovery. Iram Khan Iqbal, et al. Pathogens. 2018 Mar;7(1):24. PMC5874750, F1
Pathway figure: Mycobacterial menaquinone biosynthesis pathway and its inhibitors
